Organism: Pseudomonas aeruginosa PAO1
Location: Cytoplasmic
General function: alkane catabolic process, oxidation-reduction process
Specific function: rubredoxin-NAD(P)+ reductase activity, oxidoreductase activity, flavin adenine dinucleotide binding

Protein: rubredoxin reductase (rubB, PA5349)